MNXR195661: caffeic aldehyde:NADP+ oxidoreductase (CoA-caffeoylating)

Reaction: (E)-caffeoyl-CoA + H(+) + NADPH = (E)-caffeyl aldehyde + NADP(+) + CoA
Mass and charge balanced.
EC numbers: 1.2.1.44 (cinnamoyl-CoA reductase)

The same reaction in each source database:
- KEGG R01941 (caffeic aldehyde:NADP+ oxidoreductase (CoA-caffeoylating)): Caffeic aldehyde + CoA + NADP+ <=> Caffeoyl-CoA + NADPH + H+
- Rhea 74867: (E)-caffeyl aldehyde + NADP(+) + CoA = (E)-caffeoyl-CoA + NADPH + H(+)
- ModelSEED rxn01425 (Caffeic aldehyde:NADP+ oxidoreductase (CoA-caffeoylating); (CoA-cinnamoylating); R01941): NADP + CoA + Caffeyl aldehyde = NADPH + H+ + Caffeoyl-CoA
- ModelSEED rxn32990 (Caffeic aldehyde:NADP+ oxidoreductase (CoA-caffeoylating); (CoA-cinnamoylating); rxn679_m): NADPH + H+ + Caffeoyl-CoA = NADP + CoA + Caffeyl aldehyde
